Polyphosphate Polymerase/YidH (PoPo) Superfamily (Transporter Classification Database)
============================================================

Full length polyphosphate polymerases (TC# 4.E.1) have a C-terminal 3 TMS domain that is in the ubiquitous DUF202 domain/E. coli YidH protein Family (TC# 9.B.51). These small proteins, all with 3 TMSs, are found in bacteria, archaea and eukaryotes.
4.E.1 - The Vacuolar (Acidocalcisome) Polyphosphate Polymerase (V-PPP) Family9.B.51 - The Uncharacterized DUF202/YidH (YidH) Family